phosphatidylcholine resynthesis via glycerophosphocholine

Organisms with evidence: Saccharomyces cerevisiae
Source: MetaCyc

Identifier: PWY-7367
Pathway class: Fatty Acid and Lipid Degradation
Linked pathways: choline -> phosphatidylcholine biosynthesis I; CDP-choline -> phosphatidylcholine biosynthesis I
Expected taxonomic range: Bacteria; Eukaryota

Reactions in order:
1. a phosphatidylcholine + 2 H2O => sn-glycero-3-phosphocholine + 2 carboxylate + 2 H+ (EC 3.1.1.-; RXN-14899)
   enzyme: phosphatidyl phospholipase B [Saccharomyces cerevisiae], encoded by NTE1 (YML059C); located in endoplasmic reticulum membrane
2. sn-glycero-3-phosphocholine + H2O => sn-glycerol 3-phosphate + choline + H+ (EC 3.1.4.2; 3.1.4.2-RXN)
   enzyme: glycerophosphocholine phosphodiesterase [Saccharomyces cerevisiae], encoded by GDE1 (YPL110C)

Genes (2): NTE1, GDE1
